Pathway figure: Canonical Wnt signaling pathway
Paper: PMC4631295
Candidate Homo sapiens genes, from OCR of the figure and alias matching: CTNNB1, APC, CDH1
